Organism: Homo sapiens
Source: CollecTRI2
Regulator class: candidate transcription cofactor
Content: signed links from curated resources and from text mining of abstracts (ExTRI2); counts in brackets are statements of an increase or a decrease

Activated targets (43):
- AKT1 (AKT serine/threonine kinase 1): ExTRI2 (2 up, 0 down); PMID 19911006, 17606624
- AR (androgen receptor): ExTRI2; PMID 23146908
- BCL2 (BCL2 apoptosis regulator): ExTRI2; PMID 19082544
- CASP3 (caspase 3): ExTRI2; PMID 33717233
- CCL2 (C-C motif chemokine ligand 2): ExTRI2; PMID 30394550
- CCND1 (cyclin D1): ExTRI2 (4 up, 2 down); PMID 15601836, 20372070, 35038735
- CCND2 (cyclin D2): ExTRI2; PMID 20372070
- CDK5 (cyclin dependent kinase 5): ExTRI2 (2 up, 0 down); PMID 18388733
- CTNNB1 (catenin beta 1): ExTRI2 (2 up, 0 down); PMID 18474620, 35038735
- DDIT4 (DNA damage inducible transcript 4): ExTRI2 (2 up, 0 down); PMID 30165671, 25770584
- DEPTOR (DEP domain containing MTOR interacting protein): ExTRI2 (3 up, 0 down); PMID 30165671, 25770584, 30318596
- DHCR24 (24-dehydrocholesterol reductase): ExTRI2 (2 up, 0 down); PMID 23416078, 23359226
- DICER1 (dicer 1, ribonuclease III): ExTRI2; PMID 19082544
- FASLG (Fas ligand): ExTRI2; PMID 22933572
- FGF21 (fibroblast growth factor 21): ExTRI2 (2 up, 0 down); PMID 20236931, 25501997
- FGFR1 (fibroblast growth factor receptor 1): ExTRI2; PMID 12677005, 17761769
- GATA1 (GATA binding protein 1): ExTRI2; PMID 31585438
- GCG (glucagon): ExTRI2; PMID 36302774
- GHR (growth hormone receptor): ExTRI2; PMID 16051666
- HDAC3 (histone deacetylase 3): ExTRI2; PMID 21292823
- IGF1 (insulin like growth factor 1): ExTRI2; PMID 16107715
- IGF1R (insulin like growth factor 1 receptor): ExTRI2; PMID 16051666
- JUN (Jun proto-oncogene, AP-1 transcription factor subunit): ExTRI2; PMID 22933572
- KLF4 (KLF transcription factor 4): ExTRI2; PMID 30318596
- KLK3 (kallikrein related peptidase 3): ExTRI2, TRRUST, SIGNOR (2 up, 0 down); PMID 23146908
- KRAS (KRas proto-oncogene, GTPase): ExTRI2; PMID 3130359
- LDLR (low density lipoprotein receptor): ExTRI2; PMID 12145333, 25463087
- MLXIPL (MLX interacting protein like): ExTRI2; PMID 20615868
- MYC (MYC proto-oncogene, bHLH transcription factor): ExTRI2, TRRUST (5 up, 0 down); PMID 20549547, 25246276, 19082544, 17006618
- MYH6 (myosin heavy chain 6): ExTRI2 (2 up, 1 down); PMID 11731612, 10747007
- PCK1 (phosphoenolpyruvate carboxykinase 1): ExTRI2; PMID 23995837
- PITX2 (paired like homeodomain 2): ExTRI2; PMID 20372070
- PTTG1 (PTTG1 regulator of sister chromatid separation, securin): ExTRI2; PMID 17039256
- SP7 (Sp7 transcription factor): ExTRI2; PMID 31252404
- SPP1 (secreted phosphoprotein 1): ExTRI2; PMID 12388168
- STAT3 (signal transducer and activator of transcription 3): ExTRI2; PMID 30318596
- SYT17 (synaptotagmin 17): ExTRI2; PMID 24012852
- TNF (tumor necrosis factor): ExTRI2; PMID 22933572
- TP53 (tumor protein p53): ExTRI2, TRRUST (11 up, 2 down); PMID 17157788, 27012205, 25996291, 32421830, 17189183, 26913241, 33717233, 17468107 and 4 more
- TRIB1 (tribbles pseudokinase 1): ExTRI2; PMID 12198244
- UCP1 (uncoupling protein 1): ExTRI2 (2 up, 0 down); PMID 19906816, 20719854, 11696583
- UTRN (utrophin): ExTRI2; PMID 19162479
- XIAP (X-linked inhibitor of apoptosis): ExTRI2 (2 up, 0 down); PMID 18049476

Repressed targets (30):
- ABCD2 (ATP binding cassette subfamily D member 2): ExTRI2 (0 up, 2 down); PMID 18834645, 12761339
- ACACA (acetyl-CoA carboxylase alpha): ExTRI2; PMID 28576870
- APP (amyloid beta precursor protein): ExTRI2; PMID 14627703
- BAK1 (BCL2 antagonist/killer 1): ExTRI2 (0 up, 2 down); PMID 22909821, 31545418
- BAX (BCL2 associated X, apoptosis regulator): ExTRI2, TRRUST, SIGNOR (0 up, 6 down); PMID 22909821, 31545418, 30001227
- BBC3 (BCL2 binding component 3): ExTRI2 (0 up, 4 down); PMID 30001227, 22983126, 31545418, 22909821
- CDKN1A (cyclin dependent kinase inhibitor 1A): ExTRI2, TRRUST (1 up, 1 down); PMID 17157788, 21317046, 33145763, 17127711
- DDAH1 (dimethylarginine dimethylaminohydrolase 1): ExTRI2; PMID 20090848
- DIO3 (iodothyronine deiodinase 3): ExTRI2; PMID 34519083
- ESR1 (estrogen receptor 1): ExTRI2; PMID 23801113
- FASN (fatty acid synthase): ExTRI2; PMID 28576870
- FOS (Fos proto-oncogene, AP-1 transcription factor subunit): ExTRI2; PMID 3130359
- GSN (gelsolin): ExTRI2; PMID 17170101
- HPGDS (hematopoietic prostaglandin D synthase): ExTRI2; PMID 12388168
- IFNA1 (interferon alpha 1): ExTRI2; PMID 35929179
- MTOR (mechanistic target of rapamycin kinase): ExTRI2 (1 up, 1 down); PMID 27308559, 25770584
- MYH7 (myosin heavy chain 7): ExTRI2; PMID 11731612
- NRGN (neurogranin): ExTRI2; PMID 19094093
- OPN1SW (opsin 1, short wave sensitive): ExTRI2; PMID 18436838
- PARP1 (poly(ADP-ribose) polymerase 1): ExTRI2; PMID 35002255
- PAX8 (paired box 8): ExTRI2 (0 up, 2 down); PMID 25246276
- PMAIP1 (phorbol-12-myristate-13-acetate-induced protein 1): ExTRI2; PMID 30001227
- PPARG (peroxisome proliferator activated receptor gamma): ExTRI2; PMID 14500358
- SERPINF1 (serpin family F member 1): ExTRI2; PMID 37361585
- SIRT1 (sirtuin 1): ExTRI2; PMID 23151359
- SREBF1 (sterol regulatory element binding transcription factor 1): ExTRI2; PMID 28576870
- STAT5A (signal transducer and activator of transcription 5A): ExTRI2 (1 up, 1 down); PMID 21399657
- TH (tyrosine hydroxylase): ExTRI2; PMID 17690164, 8090220
- TRH (thyrotropin releasing hormone): ExTRI2 (1 up, 7 down); PMID 16930836, 12089358, 14726446, 8090220, 9837866, 19302190, 10949071, 12819298
- TSHB (thyroid stimulating hormone subunit beta): ExTRI2; PMID 24055033

Targets with no sign in the literature, given a positive sign by the database's default rules (30):
- ANGPTL3 (angiopoietin like 3): ExTRI2; PMID 16505486
- BARHL1 (BarH like homeobox 1): ExTRI2; PMID 22027146
- BCHE (butyrylcholinesterase): ExTRI2; PMID 2777253, 2392653, 3154773
- CAMK4 (calcium/calmodulin dependent protein kinase IV): ExTRI2; PMID 23392932, 28849461
- CASP10 (caspase 10): ExTRI2; PMID 25398537
- CD5L (CD5 molecule like): ExTRI2; PMID 32183611
- CYP7A1 (cytochrome P450 family 7 subfamily A member 1): ExTRI2; PMID 16260782, 12145333
- DEDD (death effector domain containing): ExTRI2; PMID 25398537
- DEDD2 (death effector domain containing 2): ExTRI2; PMID 25398537
- DIO1 (iodothyronine deiodinase 1): ExTRI2; PMID 12145333
- EREG (epiregulin): ExTRI2; PMID 23801113
- GPD2 (glycerol-3-phosphate dehydrogenase 2): ExTRI2; PMID 27919825
- KIF20A (kinesin family member 20A): ExTRI2; PMID 32382568
- KLF9 (KLF transcription factor 9): ExTRI2; PMID 31954205
- MAG (myelin associated glycoprotein): ExTRI2; PMID 19240802
- MBP (myelin basic protein): ExTRI2; PMID 9605512
- MC4R (melanocortin 4 receptor): ExTRI2; PMID 20160073, 37166378
- MIR17HG (miR-17-92a-1 cluster host gene): ExTRI2; PMID 27804285
- NECTIN1 (nectin cell adhesion molecule 1): ExTRI2; PMID 37435061
- NOTCH1 (notch receptor 1): ExTRI2; PMID 23033986
- NR4A1 (nuclear receptor subfamily 4 group A member 1): ExTRI2; PMID 17463053
- PAWR (pro-apoptotic WT1 regulator): ExTRI2; PMID 14627703
- PCP2 (Purkinje cell protein 2): ExTRI2; PMID 9605512
- PEA15 (proliferation and apoptosis adaptor protein 15): ExTRI2; PMID 25398537
- RCAN2 (regulator of calcineurin 2): ExTRI2; PMID 22593270
- SLC16A2 (solute carrier family 16 member 2): ExTRI2; PMID 27919825
- SLC41A3 (solute carrier family 41 member 3): ExTRI2; PMID 32382568
- SNAP25 (synaptosome associated protein 25): ExTRI2; PMID 11388423
- UCK2 (uridine-cytidine kinase 2): ExTRI2; PMID 32382568
- UCP2 (uncoupling protein 2): ExTRI2; PMID 25976474

Regulator: AATF (apoptosis antagonizing transcription factor)
